Text mining of the figure suggests these Homo sapiens genes: ARC, HMGB1, NUCLEOLIN

Caption: The inflammatory reflex controls innate immune responses by a mechanism that targets the regulatory transcription factor nuclear factor-κB (NF-κB). Exogenous and endogenous molecular products of infection and injury interact with receptors that are expressed by cells of the innate immune system, including Toll-like receptors (TLRs) and NLRs (nucleotide-binding domain, leucine-rich-repeat-containing family, such as NALPs (NACHT-, LRR- and PYD-domain containing proteins) and nucleotide-binding oligomerization domain (NOD)-like receptors). Ligand–receptor interactions activate innate immune responses and induce the secretion of pro-inflammatory cytokines. These molecules also activate afferent sensory neurons, which constitute the sensory arc of the inflammatory reflex. Axons travelling in the vagus nerve relay this information as action potentials to the brain stem. This in turn activates the efferent arc, which is known as the cholinergic anti-inflammatory pathway. This inhibits innate immune responses in the spleen through inhibitory signals that arise in the brain stem, traverse the vagus nerve and signal through nicotinic acetylcholine receptor subunit α7 (α7nAChR), which is expressed by cytokine-producing immune cells. This leads to the suppression of NF-κB activation and the inhibition of innate immune responses. Note that the initiation of the inflammatory reflex by many possible ligands through key receptors is a crucial point of innate immune control. So, information from many stimulating molecules is processed by a smaller number of pattern recognition receptors that transduce signalling information to a small number of transcription factors, including NF-κB, that regulate innate immune responses. Maximal control is thereby derived from a circuit in which the inflammatory reflex targets this restricted point of information processing. dsRNA, double-stranded RNA; HMGB1, high-mobility group protein; IκB, inhibitor of NF-κB; IL-1α, interleukin 1α.
Paper: Reflex control of immunity. Kevin J. Tracey. Nat Rev Immunol. ;9(6):418-428. PMC4535331, Figure 1
Pathway figure: Reflex control of immunity
